Estrone
Azumapecten farreri, Comparative Toxicogenomics Database, MeSH D004970

Effects on cell and tissue processes:
- [sodium arsenite affects steroid metabolic process] which results in increased abundance of Estrone, in Gills (PMID 36459772)
